CCDC43 (Homo sapiens): relations recorded in Comparative Toxicogenomics Database
Gene-to-gene relations here were derived automatically, often by joining two papers through a shared chemical. They need not mean that one gene acts on the other.

CCDC43 has its state changed by AQP7 [PMID 11972053, 32406909]; AQP9 [PMID 11972053, 19341753, 32406909]; AS3MT [PMID 28537708, 32406909]; CTSL [PMID 23968587, 32406909]; GSTO1 [PMID 16930657, 32406909]; PNP [PMID 12928150, 19248796, 32406909]; SLCO1B1 [PMID 16479312, 32406909].
CCDC43 is affected by FR900359 [PMID 37730182]; Salinomycin [PMID 19682730]; all-trans-retinoic acid [PMID 33167477]; arsenite(3-) [PMID 32406909]; benzo[a]pyrene [PMID 27901495]; cadmium dichloride [PMID 26472689]; cisplatin [PMID 27392435]; cylindrospermopsin [PMID 24921660]; ivermectin [PMID 32959892]; methyl methanesulfonate [PMID 23649840]; potassium chromate [PMID 22714537]; valproic acid [PMID 21427059, 23179753, 25979313, 27188386].
CCDC43 is in a complex with G3BP1.